Organism: Salmonella choleraesuis (strain SC-B67)

Sub-pathway: heme O from protoheme
Step 1 of 1: Protoheme IX farnesyltransferase, gene cyoE (SCH_0481), UniProt Q57SC4, EC 2.5.1.141
  heme b + (2E,6E)-farnesyl diphosphate + H2O = Fe(II)-heme o + diphosphate [RHEA:28070]
  Location: Cell inner membrane; Multi-pass membrane protein
  Evidence for the pathway: by sequence model

Pathway: heme O biosynthesis (porphyrin-containing compound metabolism) in Salmonella choleraesuis (strain SC-B67).
